A KEGG ortholog group

Pathways
  Biofilm formation - Escherichia coli (map02026)

Functional classification
  KEGG Orthology (KO) > Brite Hierarchies > Protein families: signaling and cellular processes > Transporters
  KEGG Orthology (KO) > Brite Hierarchies > Protein families: signaling and cellular processes > Secretion system
  Transporters > Other transporters > Pores ion channels
  Secretion system > Type V secretion system > Autotransporter-1 (AT-1) family

Name of this ortholog: antigen 43
KEGG ortholog K12687
Symbol: flu

Genes in model organisms
  Escherichia coli K-12 MG1655: flu

Cross-references
  COG: COG3468
  TC: 1.B.12.8.2

References
  Henderson IR et al. Antigen 43, a phase-variable bipartite outer membrane protein, determines colony morphology and autoaggregation in Escherichia coli K-12. FEMS Microbiol Lett 149:115-20 (1997) PMID:9103983
